EC 5.3.99.11: 2-keto-myo-inositol isomerase

Other names: 2KMI isomerase; inosose isomerase
Class: Isomerases (EC 5.-.-.-) > Intramolecular oxidoreductases (EC 5.3.-.-) > Other intramolecular oxidoreductases (EC 5.3.99.-)
Reaction catalysed:
- scyllo-inosose = scyllo-inosine
Rhea reactions: scyllo-inosose = scyllo-inosine (RHEA:25776)
Comments:
- The enzyme, found in the bacterium Bacillus subtilis, is part of the myo-inositol/D-chiro-inositol degradation pathway leading to acetyl-CoA.
- Formerly EC 5.3.99.n1.
Cofactors recorded on its proteins: a divalent metal cation (3), Mn(2+) (1), Fe(2+) (1), Co(2+) (1)
Pathways recorded on its proteins:
- Polyol metabolism; myo-inositol degradation into acetyl-CoA (4)

Swiss-Prot proteins (4 in 4 organisms):
- Bacillus licheniformis (strain ATCC 14580 / DSM 13 / JCM 2505 / CCUG 7422 / NBRC 12200 / NCIMB 9375 / NCTC 10341 / NRRL NRS-1264 / Gibson 46): iolI (Q65D08)
- Bacillus subtilis (strain 168): iolI (P42419)
- Bacillus velezensis (strain DSM 23117 / BGSC 10A6 / LMG 26770 / FZB42) (Bacillus amyloliquefaciens subsp. plantarum): iolI (A7ZAH3)
- Halalkalibacterium halodurans (strain ATCC BAA-125 / DSM 18197 / FERM 7344 / JCM 9153 / C-125) (Bacillus halodurans): iolI (Q9KAH2)
